Pathway: L-isoleucine biosynthesis
Organism: Rhodospirillum centenum (strain ATCC 51521 / SW)

Class: Amino-acid biosynthesis

Sub-pathway: L-isoleucine from 2-oxobutanoate
Step 2 of 4: Ketol-acid reductoisomerase (NADP(+)), gene ilvC (RC1_1973), UniProt B6ITR6, EC 1.1.1.86
  (2R)-2,3-dihydroxy-3-methylbutanoate + NADP(+) = (2S)-2-acetolactate + NADPH + H(+) [RHEA:22068]
  (2R,3R)-2,3-dihydroxy-3-methylpentanoate + NADP(+) = (S)-2-ethyl-2-hydroxy-3-oxobutanoate + NADPH + H(+) [RHEA:13493]
  Cofactors: Mg(2+)
  Evidence for the pathway: by sequence model
